DDX6 (DEAD (Asp-Glu-Ala-Asp) box polypeptide 6)
Signalling relations curated in SPIKE. Organism: Homo sapiens.

Upstream: ATM regulates (effect not stated) DDX6 by phosphorylation [Matsuoka 2007, PMID 17525332]
Downstream: DDX6 inhibits (-) ALOX15 by translational regulation [Naarmann 2010, PMID 20884783]
Interacts with: U2AF2 (IP) [PMID 16713569]; DCP1A (Y2H) [PMID 16364915, 17145710]; SGK1 (Y2H) [PMID 17145710, 17353931]; POLR1E (Y2H) [PMID 17145710, 17353931]; EDC3 (Y2H) [PMID 16364915, 17145710]; DCP1B (Y2H) [PMID 17145710]; YWHAQ (Y2H) [PMID 17145710, 17353931]; ZNF277 (IP) [PMID 16713569]; GRB2 (Y2H) [PMID 17145710]; ATG12 (Y2H) [PMID 17145710, 17353931]